Glycolysis/Gluconeogenesis in Escherichia coli S88
Subsystem of iECS88_1305, a genome-scale metabolic model of Escherichia coli S88. It holds 22 reactions and 31 genes.

1. Enolase (ENO), EC 4.2.1.11
   D-Glycerate 2-phosphate <-> H2O + Phosphoenolpyruvate  (cytosol)
   Genes: eno [ECS88_3047]

2. Pyruvate kinase (PYK), EC 2.7.1.40
   ADP + H+ + Phosphoenolpyruvate -> ATP + Pyruvate  (cytosol)
   Genes: pykA [ECS88_1911] or pykF [ECS88_1726]

3. Pyruvate dehydrogenase (PDH), EC 1.8.1.4, 1.2.1.51, 1.2.4.1, 2.3.1.12
   CoA + NAD+ + Pyruvate -> Acetyl-CoA + CO2 + NADH  (cytosol)
   Genes: aceE [ECS88_0123] and aceF [ECS88_0124] and lpd [ECS88_0125]

4. Phosphoenolpyruvate synthase (PPS), EC 2.7.9.2
   ATP + H2O + Pyruvate -> AMP + 2 H+ + Phosphoenolpyruvate + Phosphate  (cytosol)
   Genes: pps [ECS88_1753]

5. Glucose-1-phosphatase (G1PPpp), EC 3.1.3.10
   D-Glucose 1-phosphate + H2O -> D-Glucose + Phosphate  (periplasm)
   Genes: agp [ECS88_1016]

6. Phosphoglycerate mutase (PGM), EC 5.4.2.1, 5.4.2.11, 5.4.2.12
   D-Glycerate 2-phosphate <-> 3-Phospho-D-glycerate  (cytosol)
   Genes: gpmI [ECS88_4029] or ytjC [ECS88_5078] or gpmA [ECS88_0771]

7. Phosphoglycerate kinase (PGK), EC 2.7.2.3
   3-Phospho-D-glycerate + ATP <-> 3-Phospho-D-glyceroyl phosphate + ADP  (cytosol)
   Genes: pgk [ECS88_3202]

8. Glyceraldehyde-3-phosphate dehydrogenase (GAPD), EC 1.2.1.12, 1.2.1.59
   Glyceraldehyde 3-phosphate + NAD+ + Phosphate <-> 3-Phospho-D-glyceroyl phosphate + H+ + NADH  (cytosol)
   Genes: gapA [ECS88_1832]

9. Fructose 6-phosphate aldolase (F6PA), EC 4.1.2
   D-Fructose 6-phosphate <-> Dihydroxyacetone + Glyceraldehyde 3-phosphate  (cytosol)
   Genes: fsaA [ECS88_0842] or fsaB [ECS88_4402]

10. Fructose-bisphosphate aldolase (FBA), EC 4.1.2.13
   D-Fructose 1,6-bisphosphate <-> Dihydroxyacetone phosphate + Glyceraldehyde 3-phosphate  (cytosol)
   Genes: fbaB [ECS88_2239] or ydjI [ECS88_1825] or fbaA [ECS88_3201]

11. Triose-phosphate isomerase (TPI), EC 5.3.1.1
   Dihydroxyacetone phosphate <-> Glyceraldehyde 3-phosphate  (cytosol)
   Genes: tpiA [ECS88_4369]

12. Fructose-bisphosphatase (FBP), EC 3.1.3.11
   D-Fructose 1,6-bisphosphate + H2O -> D-Fructose 6-phosphate + Phosphate  (cytosol)
   Genes: glpX [ECS88_4375] or fbp [ECS88_4822]

13. Phosphofructokinase (PFK), EC 2.7.1.11
   ATP + D-Fructose 6-phosphate -> ADP + D-Fructose 1,6-bisphosphate + H+  (cytosol)
   Genes: pfkA [ECS88_4366] or pfkB [ECS88_1775]

14. Glucose-6-phosphate isomerase (PGI), EC 5.3.1.9
   D-Glucose 6-phosphate <-> D-Fructose 6-phosphate  (cytosol)
   Genes: pgi [ECS88_4498]

15. 1,4-alpha-glucan branching enzyme (glycogen -> bglycogen) (GLBRAN2), EC 2.4.1.18
   Glycogen -> Branching glycogen  (cytosol)
   Genes: glgB [ECS88_3830]

16. Glycogen phosphorylase (GLCP2), EC 2.4.1.1
   Branching glycogen + Phosphate -> D-Glucose 1-phosphate  (cytosol)
   Genes: malP [ECS88_3806]

17. Glucose-1-phosphate adenylyltransferase (GLGC), EC 2.7.7.27
   ATP + D-Glucose 1-phosphate + H+ -> ADPglucose + Diphosphate  (cytosol)
   Genes: glgC [ECS88_3828]

18. Glycogen synthase (ADPGlc) (GLCS1), EC 2.4.1.21
   ADPglucose -> ADP + Glycogen + H+  (cytosol)
   Genes: glgA [ECS88_3827]

19. Glycogen phosphorylase (GLCP)
   Glycogen + Phosphate -> D-Glucose 1-phosphate  (cytosol)
   Genes: malP [ECS88_3806]

20. Glycogen debranching enzyme (bglycogen -> glycogen) (GLDBRAN2), EC 2.4.1.18
   Branching glycogen -> Glycogen  (cytosol)
   Genes: glgX [ECS88_3829]

21. Glucose-6-phosphate phosphatase (G6PP), EC 3.1.3.9, 3.1.3.58
   D-Glucose 6-phosphate + H2O -> D-Glucose + Phosphate  (cytosol)
   Genes: ybiV [ECS88_0839]

22. Hexokinase (D-glucose:ATP) (HEX1), EC 2.7.1.1, 2.7.1.2
   ATP + D-Glucose -> ADP + D-Glucose 6-phosphate + H+  (cytosol)
   Genes: glk [ECS88_2583]